References for The Divergicin A (Divergicin A) Family (TC 1.C.27)
============================================================

Allison, G.E., C. Fremaux and T.R. Klaenhammer (1994). Expansion of bacteriocin activity and host range upon complementation of two peptides encoded within the lactacin F operon. J. Bacteriol. 176: 2235-2241.
Anjana, and S.K. Tiwari. (2022). Bacteriocin-Producing Probiotic Lactic Acid Bacteria in Controlling Dysbiosis of the Gut Microbiota. Front Cell Infect Microbiol 12: 851140.
Diep, D.B., L.S. Håvarstein and I.F. Nes (1995). A bacteriocin-like peptide induces bacteriocin synthesis in Lactobacillus plantarum C11. Mol. Microbiol. 18: 631-639.
Klaenhammer, T.R. (1993). Genetics of bacteriocins produced by lactic acid bacteria. FEMS Microbiol. Rev. 12: 39-85.
Moll, G.N., W.N. Konings and A.J.M. Driessen (1999). Bacteriocins: mechanism of membrane insertion and pore formation. Antonie van Leeuwenhoek 76: 185-198.
Nes, I.F., D.B. Diep, L.S. Håvarstein, M.B. Brurberg, V. Eijsink and H. Holo (1996). Biosynthesis of bacteriocins in lactic acid bacteria. Antonie van Leeuwenhoek 70: 113-128.
Sahl, H.-G. and G. Bierbaum (1998). Lantibiotics: biosynthesis and biological activities of uniquely modified peptides from Gram-positive bacteria. Annu. Rev. Microbiol. 52: 41-79.
Smarda, J. (1987). Production of bacteriocin-like agents of Budvicia aquatica and "Pragia fontium". Zentralbl Bakteriol Mikrobiol Hyg A 265: 74-81.
Venema, K., G. Venema and J. Kok (1995). Lactococcal bacteriocins: mode of action and immunity. Trends Microbiol. 3: 299-304.